geranylgeranyl pyrophosphate
Homo sapiens, Comparative Toxicogenomics Database, MeSH C002963

Geranylgeranyl pyrophosphate analog results in decreased activity of protein:
- GGPS1 (PMID 16787319)

Geranylgeranyl pyrophosphate results in decreased activity of protein:
- MVK (PMID 9392419)

Interactions in context:
- geranylgeranyl pyrophosphate inhibits the reaction [Simvastatin results in decreased expression of AKT1 mRNA] (PMID 18031796)
- geranylgeranyl pyrophosphate inhibits the reaction [Simvastatin results in decreased expression of BCL2 mRNA] (PMID 18031796)
- geranylgeranyl pyrophosphate inhibits the reaction [Lovastatin results in decreased expression of BIRC5 protein] (PMID 17472962)
- geranylgeranyl pyrophosphate inhibits the reaction [Atorvastatin results in increased activity of CASP3 protein] (PMID 16470222)
- geranylgeranyl pyrophosphate inhibits the reaction [cerivastatin results in increased activity of CASP3 protein] (PMID 16470222)
- geranylgeranyl pyrophosphate inhibits the reaction [Lovastatin results in increased activity of and results in increased cleavage of CASP3 protein] (PMID 18766339)
- geranylgeranyl pyrophosphate inhibits the reaction [Simvastatin results in increased activity of CASP3 protein] (PMID 16470222)
- geranylgeranyl pyrophosphate inhibits the reaction [Simvastatin inhibits the reaction [TGFB1 results in increased expression of CCN2 mRNA]] (PMID 15298857)
- geranylgeranyl pyrophosphate inhibits the reaction [Simvastatin results in increased expression of CDKN1A protein] (PMID 18625202)
- geranylgeranyl pyrophosphate inhibits the reaction [Simvastatin results in decreased expression of COL1A1 mRNA] (PMID 16575855)
- geranylgeranyl pyrophosphate inhibits the reaction [Simvastatin inhibits the reaction [CRP results in increased expression of RETN mRNA]] (PMID 18023360)
- geranylgeranyl pyrophosphate inhibits the reaction [Simvastatin inhibits the reaction [CRP results in increased secretion of RETN protein]] (PMID 18023360)
- geranylgeranyl pyrophosphate inhibits the reaction [Simvastatin inhibits the reaction [TNF results in increased expression of CXCL8 mRNA]] (PMID 16511915)
- geranylgeranyl pyrophosphate inhibits the reaction [Simvastatin results in decreased expression of F3 mRNA] (PMID 18031796)
- [Lovastatin results in decreased activity of HMGCR protein] which results in decreased abundance of geranylgeranyl pyrophosphate (PMID 17208200)
- geranylgeranyl pyrophosphate inhibits the reaction [Simvastatin inhibits the reaction [Lipopolysaccharides results in increased activity of HRAS protein]] (PMID 18625914)
- geranylgeranyl pyrophosphate inhibits the reaction [Simvastatin promotes the reaction [IL1B protein results in increased expression of ICAM1 protein]] (PMID 10946302)
- geranylgeranyl pyrophosphate inhibits the reaction [Simvastatin inhibits the reaction [[IL1A co-treated with PDGFB] results in increased expression of MMP9 mRNA]] (PMID 15728660)
- geranylgeranyl pyrophosphate inhibits the reaction [Simvastatin inhibits the reaction [[IL1A co-treated with PDGFB] results in increased secretion of MMP9 protein]] (PMID 15728660)
- geranylgeranyl pyrophosphate inhibits the reaction [Simvastatin inhibits the reaction [TNF results in increased secretion of IL1B protein]] (PMID 17075836)
- geranylgeranyl pyrophosphate inhibits the reaction [Simvastatin promotes the reaction [IL1B protein results in increased expression of SELE protein]] (PMID 10946302)
- geranylgeranyl pyrophosphate inhibits the reaction [Simvastatin inhibits the reaction [TNF results in increased expression of IL6 mRNA]] (PMID 16511915)
- geranylgeranyl pyrophosphate inhibits the reaction [Simvastatin inhibits the reaction [TNF results in increased secretion of IL6 protein]] (PMID 17075836)
- geranylgeranyl pyrophosphate inhibits the reaction [Atorvastatin results in decreased phosphorylation of MAPK1 protein] (PMID 16470222)
- geranylgeranyl pyrophosphate inhibits the reaction [Simvastatin inhibits the reaction [Lipopolysaccharides results in increased phosphorylation of MAPK1 protein]] (PMID 18625914)
- geranylgeranyl pyrophosphate inhibits the reaction [Atorvastatin results in decreased phosphorylation of MAPK3 protein] (PMID 16470222)
- geranylgeranyl pyrophosphate inhibits the reaction [Simvastatin inhibits the reaction [Lipopolysaccharides results in increased phosphorylation of MAPK3 protein]] (PMID 18625914)
- geranylgeranyl pyrophosphate inhibits the reaction [Simvastatin inhibits the reaction [Lipopolysaccharides results in increased expression of MMP1]] (PMID 18625914)
- geranylgeranyl pyrophosphate inhibits the reaction [Simvastatin inhibits the reaction [Lipopolysaccharides results in increased secretion of MMP1 protein]] (PMID 18625914)
- geranylgeranyl pyrophosphate inhibits the reaction [Simvastatin results in decreased expression of MMP1 mRNA] (PMID 17303772)
- geranylgeranyl pyrophosphate inhibits the reaction [Simvastatin results in decreased expression of MMP1 protein] (PMID 17303772)
- geranylgeranyl pyrophosphate inhibits the reaction [Simvastatin results in decreased secretion of MMP1 protein] (PMID 17303772)
- geranylgeranyl pyrophosphate inhibits the reaction [Simvastatin inhibits the reaction [Tetradecanoylphorbol Acetate results in increased expression of MMP9 mRNA]] (PMID 15728660)
- geranylgeranyl pyrophosphate inhibits the reaction [Simvastatin inhibits the reaction [Tetradecanoylphorbol Acetate results in increased secretion of MMP9 protein]] (PMID 15728660)
- geranylgeranyl pyrophosphate inhibits the reaction [MVK protein results in increased hydrolysis of Adenosine Triphosphate] (PMID 9392419)
- geranylgeranyl pyrophosphate inhibits the reaction [MVK protein results in increased phosphorylation of Mevalonic Acid] (PMID 9392419)
- MVK protein mutant form results in decreased chemical synthesis of geranylgeranyl pyrophosphate (PMID 24073415)
- geranylgeranyl pyrophosphate inhibits the reaction [Simvastatin inhibits the reaction [TNF results in increased degradation of NFKBIA protein]] (PMID 17075836)
- geranylgeranyl pyrophosphate inhibits the reaction [Simvastatin results in decreased expression of NR4A3 mRNA] (PMID 16005304)
- geranylgeranyl pyrophosphate inhibits the reaction [Simvastatin promotes the reaction [TNFSF10 protein results in increased cleavage of PARP1 protein]] (PMID 21910007)
- geranylgeranyl pyrophosphate inhibits the reaction [TNFSF10 protein promotes the reaction [Simvastatin results in increased cleavage of PARP1 protein]] (PMID 21910007)
- geranylgeranyl pyrophosphate inhibits the reaction [Simvastatin results in increased expression of PON1 mRNA] (PMID 14500290)
- geranylgeranyl pyrophosphate inhibits the reaction [Atorvastatin inhibits the reaction [Glucose results in increased localization of RAC1 protein]] (PMID 17279352)
- geranylgeranyl pyrophosphate inhibits the reaction [Simvastatin inhibits the reaction [Lipopolysaccharides results in increased activity of RAC1 protein]] (PMID 18625914)
- geranylgeranyl pyrophosphate inhibits the reaction [Simvastatin inhibits the reaction [Lipopolysaccharides results in increased localization of RAC1 protein]] (PMID 18625914)
- geranylgeranyl pyrophosphate inhibits the reaction [Atorvastatin results in decreased activity of RHOA protein] (PMID 16470222)
- geranylgeranyl pyrophosphate inhibits the reaction [Atorvastatin results in increased localization of RHOA protein] (PMID 16470222)
- geranylgeranyl pyrophosphate inhibits the reaction [Simvastatin affects the localization of and results in decreased activity of RHOA protein] (PMID 18031796)
- geranylgeranyl pyrophosphate inhibits the reaction [Simvastatin inhibits the reaction [Lipopolysaccharides results in decreased activity of RHOA protein]] (PMID 18625914)
- geranylgeranyl pyrophosphate inhibits the reaction [Simvastatin inhibits the reaction [TNF results in increased activity of RHOA protein]] (PMID 17075836)
- geranylgeranyl pyrophosphate inhibits the reaction [Simvastatin results in decreased activity of RHOA protein] (PMID 16470222)
- geranylgeranyl pyrophosphate inhibits the reaction [Simvastatin results in increased localization of RHOA protein] (PMID 16005304, 16470222)
- Simvastatin inhibits the reaction [geranylgeranyl pyrophosphate affects the localization of RHOA protein] (PMID 18625202)
- geranylgeranyl pyrophosphate inhibits the reaction [Simvastatin results in increased expression of VEGFA mRNA] (PMID 18356691)

Effects on cell and tissue processes:
- geranylgeranyl pyrophosphate inhibits the reaction [Atorvastatin results in increased apoptotic process], in HCT116 Cells (PMID 20186482)
- geranylgeranyl pyrophosphate inhibits the reaction [cerivastatin results in increased apoptotic process], in Granulocyte Precursor Cells, Cell Line, Tumor (PMID 11448925)
- geranylgeranyl pyrophosphate inhibits the reaction [Lovastatin promotes the reaction [Cisplatin results in increased apoptotic process]], in HT29 Cells (PMID 10473109)
- geranylgeranyl pyrophosphate inhibits the reaction [Lovastatin promotes the reaction [Fluorouracil results in increased apoptotic process]], in HT29 Cells (PMID 10473109)
- geranylgeranyl pyrophosphate inhibits the reaction [Lovastatin promotes the reaction [Sulindac results in increased apoptotic process]], in Colon, Cell Line, Tumor (PMID 10500066)
- geranylgeranyl pyrophosphate inhibits the reaction [Lovastatin results in increased apoptotic process], in Ovary, Cell Line, Tumor (PMID 18766339)
- geranylgeranyl pyrophosphate inhibits the reaction [Lovastatin results in increased apoptotic process], in Saphenous Vein, Muscle, Smooth, Cell Line (PMID 11483865)
- geranylgeranyl pyrophosphate inhibits the reaction [Simvastatin results in increased apoptotic process], in Mammary Glands, Human, Cell Line, Tumor (PMID 18031796)
- geranylgeranyl pyrophosphate inhibits the reaction [Simvastatin results in increased apoptotic process], in Joint Capsule, Fibroblasts (PMID 18203325)
- geranylgeranyl pyrophosphate inhibits the reaction [Simvastatin results in increased apoptotic process], in Cell Line, Tumor (PMID 18337644)
- geranylgeranyl pyrophosphate inhibits the reaction [Simvastatin results in increased apoptotic process], in Lymphocytes, Cell Line, Tumor (PMID 18625202)
- geranylgeranyl pyrophosphate inhibits the reaction [Simvastatin results in increased apoptotic process], in Lung, Fibroblasts, Cells, Cultured (PMID 20045437)
- geranylgeranyl pyrophosphate inhibits the reaction [Simvastatin results in increased apoptotic process], in Lung, Muscle, Smooth, Cells, Cultured (PMID 20045437)
- geranylgeranyl pyrophosphate inhibits the reaction [Lovastatin affects cell cycle], in Saphenous Vein, Muscle, Smooth, Cell Line (PMID 11483865)
- geranylgeranyl pyrophosphate inhibits the reaction [Simvastatin results in decreased cell cycle], in Lymphocytes, Cell Line, Tumor (PMID 18625202)
- geranylgeranyl pyrophosphate inhibits the reaction [cerivastatin results in decreased cell population proliferation], in Plasma Cells, Cell Line, Tumor (PMID 15705602)
- geranylgeranyl pyrophosphate inhibits the reaction [cerivastatin results in decreased cell population proliferation], in B-Lymphocytes, Cell Line, Tumor (PMID 15705602)
- geranylgeranyl pyrophosphate inhibits the reaction [Lovastatin results in decreased cell population proliferation], in Saphenous Vein, Muscle, Smooth, Cell Line (PMID 11483865)
- geranylgeranyl pyrophosphate inhibits the reaction [Simvastatin results in decreased cell population proliferation], in Lymphocytes, Cell Line, Tumor (PMID 18625202)
- geranylgeranyl pyrophosphate inhibits the reaction [Lovastatin results in increased protein prenylation], in Colon, Cell Line, Tumor (PMID 17472962)
- geranylgeranyl pyrophosphate inhibits the reaction [Atorvastatin inhibits the reaction [Glucose results in increased response to oxidative stress]], in Aorta, Endothelial Cells (PMID 17279352)
